APOL1 complex A (APOL1, APOA1, HPR, C3)
Homo sapiens, CORUM

APOL1 complex A is larger than typical HDL particles (8–12 nm), with similar distributions noted across APOL1 G0/G0, G1/G1, and G2/G2 genotypes. Based on the results from three fractionation procedures, APOL1-containing complexes do not appear to reside in typical serum HDL particles, as defined by density, charge, and size.

Functions: complement binding; apolipoprotein binding; regulation of plasma lipoprotein particle levels
Cell line: serum of eighty-four unrelated healthy African Americans without nephropathy
Purification: coimmunoprecipitation; cosedimentation through density gradient
Reference: PMID 26586272

Subunits (4):
- APOA1 (apolipoprotein A1): Apolipoprotein A-I
- APOL1 (apolipoprotein L1): Apolipoprotein L1
- C3 (complement C3): Complement C3
- HPR (haptoglobin-related protein): Haptoglobin-related protein
